Inhibition of CYP26B1 activity
Key event 1887, AOP-Wiki

Level of organisation: Molecular
Downstream events: Increased all-trans retinoic acid concentration
Taxa (evidence): Human, rat, mouse (moderate)
Life stages: All life stages (moderate)
Sex: Male (high), Female (high)

Part of:
- Inhibition of CYP26B1 activity in fetal testis leading to reduced fertility (AOP 400, as molecular initiating event)

How it works:
CYP26B1 and its function
Numerous physiological processes as well as fetal development is dependent on correct levels of retinoic acid (RA). RA homeostasis is tightly regulated and involves, amongst many other factors, breakdown by the Cytochrome P450 enzymes of family 26 (Kedishvili, 2013; White et al, 1997; White et al, 1996). The family consists of the enzymes CYP26A1, CYP26B1, and CYP26C1 (Isoherranen & Zhong, 2019). These RA-metabolizing enzymes convert all-trans-RA to more polar metabolites, including 4-hydroxy-RA and 4-oxo-RA (White et al, 1996; White et al, 2000).
CYP26B1 is particularly important for the clearance of RA in the fetal mouse testis, with knockout models having established its critical role in normal testis development in preventing premature meiotic initiation of male germ cells (Bowles et al, 2018; Bowles et al, 2006; Li et al, 2009; MacLean et al, 2007). CYP26B1 is necessary for steroidogenesis and male reproductive tract formation (Bowles et al, 2018), and may also play a role in maintaining normal spermatogenesis in the adult male mouse (Hogarth et al, 2015). CYP26B1 has been shown to be expressed in the postnatal mouse ovary, where it is proposed to regulate granulosa cell proliferation (Kipp et al, 2011).
In addition to reproductive development, CYP26B1 is important for other aspects of embryonic development. The expression of CYP26B1 is initiated at embryonic day 8 in the mouse hindbrain and is expressed in the limb buds from the beginning of their outgrowth as well as later in many different tissues during organ development including the genital tubercle, craniofacial areas, and spinal cord (Abu-Abed et al, 2002; MacLean et al, 2001; Ross & Zolfaghari, 2011). Consistent with this, Cyp26b1-knockout mice display various developmental defects including severe limb malformations and pups born alive die right after birth due to respiratory distress (Yashiro et al, 2004).
Besides from the important role CYP26B1 plays during fetal development, CYP26B1 is also expressed in multiple tissues in the adult human including adipose tissue, bladder, blood vessels, brain, kidney, adrenals, liver, lung, pancreas, intestines, testis, uterus, and skin (The-Human-Protein-Atlas, 2021; Topletz et al, 2012).
CYP26B1 inhibition as Key Event
The main function of CYP26B1 is to inactivate all-trans RA. The major primary metabolites formed from RA by CYP26B1 are 4-OH-RA and 18-OH-RA (Topletz et al, 2012) and CYP26B1 shows preference for the following substrates: all-trans-RA > 9-cis-RA > 13-cis-RA (Topletz et al, 2012; White et al, 2000). CYP26B1 is regulated by a range of molecular factors but also by RA itself (Isoherranen & Zhong, 2019; White et al, 2000).

How it is measured or detected:
There are no OECD validated assays for measuring CYP26B1 inhibition.
CYP26b1 mRNA and protein levels can be measured using various probes, antibodies as well as ELISA kits that are commercially available.
Enzyme activity can be measured in different types of assays including using microsomes measuring conversion of RA to metabolites (Van Wauwe et al, 1988).

Taxonomic applicability:
CYP26B1 is highly evolutionary conserved with e.g. a human to mouse sequence homology of 93% (Thatcher & Isoherranen, 2009).
This KE is applicable for both sexes, across developmental stages into adulthood, in numerous cells and tissues and across taxa.

References:
Abu-Abed S, MacLean G, Fraulob V, Chambon P, Petkovich M, Dollé P (2002) Differential expression of the retinoic acid-metabolizing enzymes CYP26A1 and CYP26B1 during murine organogenesis. Mech Dev 110: 173-177
Bowles J, Feng CW, Inseson J, Miles K, Spiller CM, Harley VR, Sinclair AH, Koopman P (2018) Retinoic Acid Antagonizes Testis Development in Mice. Cell Rep 24: 1330-1341
Bowles J, Knight D, Smith C, Wilhelm D, Richman J, Mamiya S, Yashiro K, Chawengsaksophak K, Wilson MJ, Rossant J, Hamada H, Koopman P (2006) Retinoid signaling determines germ cell fate in mice. Science 312: 596-600
Foti RS, Diaz P, Douguet D (2016) Comparison of the ligand binding site of CYP2C8 with CYP26A1 and CYP26B1: a structural basis for the identification of new inhibitors of the retinoic acid hydroxylases. J Enzyme Inhib Med Chem 31: 148-161
Hogarth CA, Evans E, Onken J, Kent T, D. M, Petkovich M, Griswold MD (2015) CYP26 Enzymes Are Necessary Within the Postnatal Seminiferous Epithelium for Normal Murine Spermatogenesis. Biol Reprod 93: 19
Isoherranen N, Zhong G (2019) Biochemical and physiological importance of the CYP26 retinoic acid hydroxylases. Pharmacol Ther 204: 107400
Kedishvili NY (2013) Enzymology of retinoic acid biosynthesis and degradation. J Lipid Res 54: 1744-1760
Kipp JL, Golebiowski A, Rodriguez G, Demczuk M, Kilen SM, Mayo KE (2011) Gene expression profiling reveals Cyp26b1 to be an activin regulated gene involved in ovarian granulosa cell proliferation. Endocrinology 152: 303-312
Li H, MacLean G, Cameron D, Clagett-Dame M, Petkovich M (2009) Cyp26b1 expression in murine Sertoli cells is required to maintain male germ cells in an undifferentiated state during embryogenesis. PLoS One 4: e7501
MacLean G, Abu-Abed S, Dollé P, Tahayato A, Chambon P, Petkovich M (2001) Cloning of a novel retinoic-acid metabolizing cytochrome P450, Cyp26B1, and comparative expression analysis with Cyp26A1 during early murine development. Mech Dev 107: 195-201
MacLean G, Li H, Metzger D, Chambon P, Petkovich M (2007) Apoptotic extinction of germ cells in testes of Cyp26b1 knockout mice. Endocrinology 148: 4560-4567
Nelson CH, Buttrick BR, Isoherranen N (2013) Therapeutic potential of the inhibition of the retinoic acid hydroxylases CYP26A1 and CYP26B1 by xenobiotics. Curr Top Med Chem 13: 1402-1428
Ross AC, Zolfaghari R (2011) Cytochrome P450s in the regulation of cellular retinoic acid metabolism. Annu Rev Nutr 31: 65-87
Thatcher JE, Isoherranen N (2009) The role of CYP26 enzymes in retinoic acid clearance. Expert Opin Drug Metab Toxicol 5: 875-886
The-Human-Protein-Atlas. (2021) Tissue expression of CYP26B1.
Tiboni GM, Marotta F, Carletti E (2009) Fluconazole alters CYP26 gene expression in mouse embryos. Reprod Toxicol 27: 199-202
Topletz AR, Thatcher JE, Zelter A, Lutz JD, Tay S, Nelson WL, Isoherranen N (2012) Comparison of the function and expression of CYP26A1 and CYP26B1, the two retinoic acid hydroxylases. Biochem Pharmacol 83: 149-163
Van Wauwe JP, Coene MC, Goossens J, Van Nijen G, Lauwers W (1988) Ketoconazole inhibits the in vitro and in vivo metabolism of all-trans-retinoic acid. J Pharmacol Exp Ther 245: 718-722
White JA, Beckett-Jones B, Guo YD, Dilworth FJ, Bonasoro J, Jones G, Petkovich M (1997) cDNA cloning of human retinoic acid-metabolizing enzyme (hP450RAI) identifies a novel family of cytochromes P450. J Biol Chem 272: 18538-18541
White JA, Guo YD, Baetz K, Beckett-Jones B, Bonasoro J, Hsu KE, Dilworth FJ, Jones G, Petkovich M (1996) Identification of the retinoic acid-inducible all-trans-retinoic acid 4-hydroxylase. J Biol Chem 271: 29922-29927
White JA, Ramshaw H, Taimi M, Stangle W, Zhang A, Everingham S, Creighton S, Tam SP, Jones G, Petkovich M (2000) Identification of the human cytochrome P450, P450RAI-2, which is predominantly expressed in the adult cerebellum and is responsible for all-trans-retinoic acid metabolism. Proc Natl Acad Sci U S A 97: 6403-6408
Yashiro K, Zhao X, Uehara M, Yamashita K, Nishijima M, Nishino J, Saijoh Y, Sakai Y, Hamada H (2004) Regulation of retinoic acid distribution is required for proximodistal patterning and outgrowth of the developing mouse limb. Dev Cell 6: 411-422